Caption: Allosteric regulation underlies the complex binding−function relationship in cellular networks. The figure highlights the inadequacy of current cellular diagrams that depict series of binding events. As an example. we depict the estrogen receptor, for which there are experimental data. Estrogen receptors (Era and ERb) can be selectively activated by ligand binding, with allosteric control of ligand selectivity and function (). A) Schematic “textbook” network diagram of the estrogen receptor (ER) signaling pathways. ER activation is controlled by extracellular signals, hormone and cofactor binding events (). Extracellular signals lead to phosphorylation of the ER monomer. Examples of the extracellular signals are (i) dopamine and cAMP binding to GPCR can activate PKA; (ii) growth factors (GFs) activate their receptors with subsequent activation of the RAS-RAF-ERK pathway; and (iii) nongenomic action of ER in the membrane activates the PI3K-Akt pathway. Both antagonist and agonist ligands can prompt ER dimerization with different allosteric consequences for the helix H12 position (see , panel B). The shift in the H12 position triggered by antagonist ligands blocks subsequent cofactor binding, while agonist ligands allostericaly change the ER conformations to allow cofactor recruitment. Cofactors () like the nuclear receptor co-repressor (NCoR) and the repressor of the estrogen receptor activity (REA) lead to repression of ER response elements (ERE). Examples of direct activators are the thyroid hormone receptor (TRAP), steroid receptor activator (SRA), and steroid receptor co-activators (SRCs). The secondary co-activators (like CoCoA and PRMT) also bind ERS indirectly through association with SRCs. Thus, the network diagram provides simple binding events but misses the allosteric regulation of binding and function (), which are highlighted in panels B and C. B) Affinities between the central node (here the human ERa) and its binding partners (agonists, connected via the edges), where line thickness indicates the binding strength () thus specifying its rank. For example, the 17b-dihydroequilenin (17b-DHEquilenin) ranks third, and Equilenin ranks tenth in binding strength. C) The rank of human ERa functional activity (), where line thickness indicates the strength of the functional activity. Unlike the binding strength, 17b-DHEquilenin only ranks eighth and Equilenin ranks third in binding strength for ERa. For ERb, the Equilenin ranks last in binding strength but is the most active for ERb (). Comparison of the widths of corresponding edges between panels B and C illustrates that the extent of the affinity does not necessarily correspond to the degree of function. Thus the allosteric control of estrogen receptors strongly supports the notion that allostery should be considered when trying to understand how binding phenomena determine the functional outcome.
Paper: Why Does Binding of Proteins to DNA or Proteins to Proteins Not Necessarily Spell Function?. Buyong Ma, et al. ACS Chem Biol. 2010 Mar 19;5(3):265-272. PMC2842019, F4
Pathway figure: Allosteric regulation underlies the complex binding−function relationship in cellular networks
